EC 1.8.2.3: sulfide-cytochrome-c reductase (flavocytochrome c) (BRENDA)
Synonyms: FCSD, flavocytochrome c sulfide dehydrogenase, flavocytochrome c-522, flavocytochrome c-sulfide dehydrogenase, flavocytochrome c: sulfide dehydrogenase, FSDH, SoxF, sulfide-cytochrome c reductase, sulfide-cytochrome c reductase (flavocytochrome c), sulfide:cytochrome c oxidoreductase, sulphide-cytochrome c reductase
MetaCyc pathways: sulfide oxidation II (flavocytochrome c)

Protein:
- Thiobacillus sp., Thiobacillus sp. W5, Paracoccus pantotrophus, Prosthecochloris vibrioformis f. thiosulfatophilum, Allochromatium vinosum, Ectothiorhodospira shaposhnikovii, Chlorobaculum thiosulfatiphilum [Visser 1997, Quentmeier 2004, Kusai 1973, Gray 1982, Kostanjevecki 2000, Fukumori 1979, Yamanaka 1994, Van Driessche 1996, Chen 1994]
- WP_010812125.1: FccA, WP_011616200.1: FccB; Cupriavidus necator [Lue 2017]
- Q46W64; Cupriavidus pinatubonensis, Cupriavidus pinatubonensis JMP 134 [Xin 2020]
- THITH_13285 (W0DP88), THITH_13280 (W0DKT4) (W0DP88: flavin-binding subunit, W0DKT4: heme-binding subunit); Thioalkalivibrio paradoxus, Thioalkalivibrio paradoxus ARh1 [Tikhonova 2021]

Natural substrates and products:
- hydrogen sulfide + 2 ferricytochrome c -> sulfur + 2 ferrocytochrome c + 2 H+ (one of the central enzymes of the respiratory chain in sulfur-oxidizing bacteria); Thioalkalivibrio paradoxus, Thioalkalivibrio paradoxus ARh1 [Tikhonova 2021]
- hydrogen sulfide + 2 ferricytochrome c -> sulfur + 2 ferrocytochrome c + 2 H+ (without sulfide:quinone oxidoreductase (SQR) Cupriavidus necator H16 uses flavocytochrome c sulfide dehydrogenase (FCSD) to oxidize self-produced sulfide); Cupriavidus necator [Lue 2017]

Substrates and products:
- SoxF does not catalyze thiosulfate- or sulfite-dependent cytochrome c reduction; Paracoccus pantotrophus [Quentmeier 2004]
- cytochrome c554 from Pseudomonas aeruginosa and cytochrome c555 from Chlorobium limicola f. thiosulfatophilum are not reduced by the enzyme; Allochromatium vinosum [Fukumori 1979]
- trifluoroacetylated cytochrome c is not reduced in the presence of cytochrome c-552 and sulfide; Allochromatium vinosum [Gray 1982]
- hydrogen sulfide + 2 ferricytochrome c -> sulfur + 2 ferrocytochrome c + 2 H+; Cupriavidus necator [Lue 2017]
- hydrogen sulfide + 2 ferricytochrome c -> sulfur + 2 ferrocytochrome c + 2 H+ (the enzyme does not catalyze oxidation of thiosulfate, sulfite, tetrathionate, and sulfur); Thioalkalivibrio paradoxus, Thioalkalivibrio paradoxus ARh1 [Tikhonova 2021]
- hydrogen sulfide + ferricytochrome c 555 -> sulfur + ferrocytochrome c 555 + H+; Prosthecochloris vibrioformis f. thiosulfatophilum [Kusai 1973]
- hydrogen sulfide + oxidized flavocytochrome c -> sulfur + reduced flavocytochrome c + H+; Ectothiorhodospira shaposhnikovii [Kostanjevecki 2000]
- sulfide + oxidized benzyl viologen -> sulfur + reduced benzyl viologen + H+; Allochromatium vinosum, Chlorobaculum thiosulfatiphilum [Yamanaka 1994]
- sulfide + oxidized cytochrome c -> sulfur + reduced cytochrome c + H+; Thiobacillus sp., Thiobacillus sp. W5, Allochromatium vinosum [Visser 1997, Gray 1982]
- sulfide + oxidized flavocytochrome c -> sulfur + reduced flavocytochrome c + H+; Allochromatium vinosum, Chlorobaculum thiosulfatiphilum [Yamanaka 1994]
- sulfide + oxidized flavocytochrome c <=> sulfur + reduced flavocytochrome c + H+; Allochromatium vinosum [Chen 1994]
- sulfide + oxidized heart cytochrome c -> sulfur + reduced heart cytochrome c + H+ (product: sulfur or polysulfide as product); Paracoccus pantotrophus [Quentmeier 2004]
- sulfide + oxidized horse cytochrome c -> sulfur + reduced horse cytochrome c + H+; Allochromatium vinosum [Fukumori 1979]
- sulfide + oxidized Nitrosomonas europaea cytochrome c552 -> sulfur + reduced Nitrosomonas europaea cytochrome c552 + H+; Allochromatium vinosum [Fukumori 1979]
- sulfide + oxidized Rhodospirillum rubrum cytochrome c2 -> sulfur + reduced Rhodospirillum rubrum cytochrome c2; Allochromatium vinosum [Fukumori 1979]
- sulfur + reduced benzyl viologen + H+ -> sulfide + oxidized benzyl viologen; Allochromatium vinosum [Fukumori 1979]

Cofactors:
- FAD; Paracoccus pantotrophus, Allochromatium vinosum [Quentmeier 2004, Van Driessche 1996]
- FAD (FAD is covalently bound to Cys42); Ectothiorhodospira shaposhnikovii [Kostanjevecki 2000]
- FAD (covalently bound, the enzyme contains one molecule of FAD per molecule); Allochromatium vinosum, Chlorobaculum thiosulfatiphilum [Yamanaka 1994]
- FAD (the enzyme contains a glutathione reductase-like flavin-binding subunit. FAD is bound covalently to the flavoprotein subunit by an 8-alpha-methyl(S-cysteinyl) thioether linkage); Allochromatium vinosum [Chen 1994]
- flavin (the enzyme contains one molecule flavin); Thiobacillus sp. [Visser 1997]
- FMN (covalently-bound); Prosthecochloris vibrioformis f. thiosulfatophilum [Kusai 1973]
- heme; Prosthecochloris vibrioformis f. thiosulfatophilum [Kusai 1973]
- heme (covalently bound heme c, the enzyme contains one molecule of heme c per molecule); Chlorobaculum thiosulfatiphilum [Yamanaka 1994]
- heme (covalently bound heme c, the enzyme contains two molecules of heme c per molecule); Allochromatium vinosum [Yamanaka 1994]
- heme (the enzyme contains a diheme cytochrome subunit); Allochromatium vinosum [Chen 1994]
- heme (the smaller subunit contains one molecule covalently bound heme c); Thiobacillus sp. [Visser 1997]

Activators (+):
- neither FAD nor FMN activate sulfide-cytochrome c reduction catalysed by cytochrome c-553; Prosthecochloris vibrioformis f. thiosulfatophilum [Kusai 1973]

Inhibitors (-):
- CO do not affect the catalytic activity of the cytochrome-552; Allochromatium vinosum [Fukumori 1979]
- not inhibited by EDTA, o-phenanthroline, and CO; Prosthecochloris vibrioformis f. thiosulfatophilum [Kusai 1973]
- Atebrin (60% inhibition at 0.1 mM); Prosthecochloris vibrioformis f. thiosulfatophilum [Kusai 1973]
- cyanide; Thiobacillus sp., Allochromatium vinosum, Chlorobaculum thiosulfatiphilum [Visser 1997, Yamanaka 1994]
- cyanide (1 mM cyanide inhibits SoxF activity at pH 6.0 by 25% and at pH 8.0 by 92%); Paracoccus pantotrophus [Quentmeier 2004]
- cyanide (80% inhibition at 0.001 mM); Prosthecochloris vibrioformis f. thiosulfatophilum [Kusai 1973]
- cyanide (strong inhibition at 0.67 mM); Allochromatium vinosum [Fukumori 1979]
- NaN3 (7% inhibition at 10 mM); Prosthecochloris vibrioformis f. thiosulfatophilum [Kusai 1973]
- reduced heart cytochrome c (competitive product inhibition); Paracoccus pantotrophus [Quentmeier 2004]
- sulfite (preincubation of SoxF with 1 mM sodium sulfite for 20 min inactivates SoxF (9.0% residual sulfide dehydrogenase activity)); Paracoccus pantotrophus [Quentmeier 2004]
- sulfur; Paracoccus pantotrophus [Quentmeier 2004]

Ki:
- 0.0013 mM for sulfur (at pH 6.0 and 30°C); Paracoccus pantotrophus [Quentmeier 2004]
- 0.0072 mM for reduced heart cytochrome c (at pH 6.0 and 30°C); Paracoccus pantotrophus [Quentmeier 2004]

IC50:
- 0.0001 mM for cyanide (in 0.1 M Tris-HCl buffer, pH 7.4, at 20°C); Prosthecochloris vibrioformis f. thiosulfatophilum [Kusai 1973]

KM:
- 0.0017 mM for hydrogen sulfide (pH 9.5, 30°C); Thioalkalivibrio paradoxus [Tikhonova 2021]
- 0.0017 mM for Sulfide (pH and temperature not specified in the publication); Thiobacillus sp. [Visser 1997]
- 0.0023 mM for Sulfide (at pH 6.0 and 30°C); Paracoccus pantotrophus [Quentmeier 2004]
- 0.0038 mM for oxidized cytochrome c (pH and temperature not specified in the publication); Thiobacillus sp. [Visser 1997]
- 0.008 mM for ferricytochrome c (pH 9.5, 30°C); Thioalkalivibrio paradoxus [Tikhonova 2021]
- 0.0125 mM for Sulfide (in 10 mM Tris-HCl buffer, pH 8.5, at 20°C); Allochromatium vinosum [Fukumori 1979]
- 0.116 mM for oxidized heart cytochrome c (at pH 6.0 and 30°C); Paracoccus pantotrophus [Quentmeier 2004]

kcat:
- 3.9 s-1 for oxidized heart cytochrome c (at pH 6.0 and 30°C); Paracoccus pantotrophus [Quentmeier 2004]

Function:
- metabolism (one of the central enzymes of the respiratory chain in sulfur-oxidizing bacteria); Thioalkalivibrio paradoxus [Tikhonova 2021]
- metabolism (without sulfide:quinone oxidoreductase (SQR) Cupriavidus necator H16 uses flavocytochrome c sulfide dehydrogenase (FCSD) to oxidize self-produced sulfide and FCSD couples with persulfide dioxygenase (PDO) to oxidize sulfide to sulfite and thiosulfate, via a pathway similar to the SQR-PDO pathway); Cupriavidus necator [Lue 2017]
- physiological function (flavocytochrome c sulfide dehydrogenase enhances thiosulfate oxidation by the sulfur-oxidizing (Sox) system but couples with the Sox system for sulfide oxidation to sulfate in the absence of sulfide:quinone oxidoreductase); Cupriavidus pinatubonensis [Xin 2020]
- physiological function (the enzyme plays a detoxification role in Cupriavidus necator H16. With the fccA and fccB genes encoding flavocytochrome c sulfide dehydrogenases Cupriavidus necator H16 oxidizes self-produced H2S); Cupriavidus necator [Lue 2017]

Expression:
- down-regulated (in the absence of sulfide or thiosulfate, FCSD expression is significantly reduced); Ectothiorhodospira shaposhnikovii [Kostanjevecki 2000]
- up-regulated (the production of FCSD mRNA is upregulated by sulfide); Ectothiorhodospira shaposhnikovii [Kostanjevecki 2000]

Localisation:
- membrane; Thiobacillus sp., Ectothiorhodospira shaposhnikovii [Visser 1997, Kostanjevecki 2000]
- periplasm; Thioalkalivibrio paradoxus [Tikhonova 2021]

Source tissue:
- culture condition:malate-grown cell; Allochromatium vinosum [Gray 1982]

Subunits:
- heterodimer (1 * 40000 + 1 * 11000, SDS-PAGE); Thiobacillus sp. [Visser 1997]
- heterodimer (1 * 42000 (FAD-binding subunit) + 1 * 7300 (heme-binding subunit), SDS-PAGE); Thioalkalivibrio paradoxus [Tikhonova 2021]
- heterodimer (1 * 43568 + 1 * ?, native flavoprotein subunit, calculated from amino acid sequence (without disulfide bridges but with FAD)); Allochromatium vinosum [Van Driessche 1996]
- heterodimer (1 * 43652 + 1 * ?, native flavoprotein subunit, MALDI-TOF mass spectrometry); Allochromatium vinosum [Van Driessche 1996]
- heterodimer (1 * 46000 + 1 * 10000, SDS-PAGE); Ectothiorhodospira shaposhnikovii [Kostanjevecki 2000]
- heterodimer (1 * 46000 + 1 * 21000, cytochrome c-552 is split by 6 M urea into cytochrome and flavoprotein moieties with molecular weights of 21000 and 46000 Da, respectively); Allochromatium vinosum [Fukumori 1979]
- heterodimer (1 * 46000 + 1 * 21000, flavoprotein subunit and cytochrome subunit, SDS-PAGE); Allochromatium vinosum [Yamanaka 1994]
- heterodimer (1 * 46000 + 1 * 21000, the enzyme contains a glutathione reductase-like flavin-binding subunit and a diheme cytochrome subunit); Allochromatium vinosum [Chen 1994]
- heterodimer (1 * 46600 + 1 * 21300, SDS-PAGE); Allochromatium vinosum [Gray 1982]
- heterodimer (1 * 47000 + 1 * 11000, flavoprotein subunit and cytochrome subunit, SDS-PAGE); Chlorobaculum thiosulfatiphilum [Yamanaka 1994]
- monomer (1 * 42797, electrospray mass spectrometry); Paracoccus pantotrophus [Quentmeier 2004]
- monomer (1 * 42832, electrospray mass spectrometry of SoxF as isolated yields masses of 42797 Da and 42832 Da); Paracoccus pantotrophus [Quentmeier 2004]

Molecular weight:
- 10000 Da (1 * 46000 + 1 * 10000, SDS-PAGE); Ectothiorhodospira shaposhnikovii [Kostanjevecki 2000]
- 101000 Da (gel filtration column is reequilibrated with low ionic strength buffer); Allochromatium vinosum [Gray 1982]
- 11000 Da (1 * 40000 + 1 * 11000, SDS-PAGE); Thiobacillus sp. [Visser 1997]
- 11000 Da (1 * 47000 + 1 * 11000, flavoprotein subunit and cytochrome subunit, SDS-PAGE); Chlorobaculum thiosulfatiphilum [Yamanaka 1994]
- 21000 Da (1 * 46000 + 1 * 21000, cytochrome c-552 is split by 6 M urea into cytochrome and flavoprotein moieties with molecular weights of 21000 and 46000 Da, respectively); Allochromatium vinosum [Fukumori 1979]
- 21000 Da (1 * 46000 + 1 * 21000, flavoprotein subunit and cytochrome subunit, SDS-PAGE); Allochromatium vinosum [Yamanaka 1994]
- 21000 Da (1 * 46000 + 1 * 21000, the enzyme contains a glutathione reductase-like flavin-binding subunit and a diheme cytochrome subunit); Allochromatium vinosum [Chen 1994]
- 21300 Da (1 * 46600 + 1 * 21300, SDS-PAGE); Allochromatium vinosum [Gray 1982]
- 40000 Da (1 * 40000 + 1 * 11000, SDS-PAGE); Thiobacillus sp. [Visser 1997]
- 42010 Da (calculated from amino acid sequence); Paracoccus pantotrophus [Quentmeier 2004]
- 42797 Da (1 * 42797, electrospray mass spectrometry); Paracoccus pantotrophus [Quentmeier 2004]
- 42832 Da (1 * 42832, electrospray mass spectrometry of SoxF as isolated yields masses of 42797 Da and 42832 Da); Paracoccus pantotrophus [Quentmeier 2004]
- 43568 Da (1 * 43568 + 1 * ?, native flavoprotein subunit, calculated from amino acid sequence (without disulfide bridges but with FAD)); Allochromatium vinosum [Van Driessche 1996]
- 43652 Da (1 * 43652 + 1 * ?, native flavoprotein subunit, MALDI-TOF mass spectrometry); Allochromatium vinosum [Van Driessche 1996]
- 46000 Da (1 * 46000 + 1 * 10000, SDS-PAGE); Ectothiorhodospira shaposhnikovii [Kostanjevecki 2000]
- 46000 Da (1 * 46000 + 1 * 21000, cytochrome c-552 is split by 6 M urea into cytochrome and flavoprotein moieties with molecular weights of 21000 and 46000 Da, respectively); Allochromatium vinosum [Fukumori 1979]
- 46000 Da (1 * 46000 + 1 * 21000, flavoprotein subunit and cytochrome subunit, SDS-PAGE); Allochromatium vinosum [Yamanaka 1994]
- 46000 Da (1 * 46000 + 1 * 21000, the enzyme contains a glutathione reductase-like flavin-binding subunit and a diheme cytochrome subunit); Allochromatium vinosum [Chen 1994]
- 46600 Da (1 * 46600 + 1 * 21300, SDS-PAGE); Allochromatium vinosum [Gray 1982]
- 47000 Da (1 * 47000 + 1 * 11000, flavoprotein subunit and cytochrome subunit, SDS-PAGE); Chlorobaculum thiosulfatiphilum [Yamanaka 1994]
- 50000 Da (gel filtration); Thioalkalivibrio paradoxus [Tikhonova 2021]
- 58000 Da (gel filtration); Chlorobaculum thiosulfatiphilum [Yamanaka 1994]
- 61800 Da (calculated from amino acid sequence); Allochromatium vinosum [Fukumori 1979]
- 64000 Da (gel filtration column reequilibrated with either intermediate or high ionic strength buffer); Allochromatium vinosum [Gray 1982]
- 67000 Da; Allochromatium vinosum [Chen 1994]
- 72000 Da (gel filtration); Allochromatium vinosum [Yamanaka 1994]

pH optimum:
- 6; Paracoccus pantotrophus [Quentmeier 2004]
- 8.3; Allochromatium vinosum [Fukumori 1979]
- 8.5-9; Thioalkalivibrio paradoxus [Tikhonova 2021]
- 8.6; Thiobacillus sp. [Visser 1997]

pI:
- 5.1 (isoelectric focusing); Allochromatium vinosum [Yamanaka 1994]
- 6.7 (isoelectric focusing); Chlorobaculum thiosulfatiphilum [Yamanaka 1994]

Thermal stability:
- 80 °C (the enzyme is completely inactive after 2 min at 80°C); Prosthecochloris vibrioformis f. thiosulfatophilum [Kusai 1973]
- 80 °C (when the cytochrome is heated at 80°C for 2 min, its catalytic activity greatly decreases); Allochromatium vinosum [Fukumori 1979]

Purification:
- ammonium sulfate precipitation and DEAE-cellulose column chromatography; Prosthecochloris vibrioformis f. thiosulfatophilum [Kusai 1973]
- ammonium sulfate precipitation and Q-Sepharose column chromatography; Paracoccus pantotrophus [Quentmeier 2004]
- ammonium sulfate precipitation, DEAE-cellulose column chromatography, and Amberlite CG-50 column chromatography; Allochromatium vinosum, Chlorobaculum thiosulfatiphilum [Yamanaka 1994]
- DEAE-Sepharose column chromatography and Sephadex G-50 gel filtration; Ectothiorhodospira shaposhnikovii [Kostanjevecki 2000]
- muRPC C2/C18 PC 3.2/3 or muRPC C8 PC 2.1/10 column chromatography and Superdex 30 PC gel filtration; Allochromatium vinosum [Van Driessche 1996]

Names used:
- FCC; Thioalkalivibrio paradoxus [Tikhonova 2021]
- FCSD; Paracoccus pantotrophus, Ectothiorhodospira shaposhnikovii, Allochromatium vinosum, Cupriavidus necator, Cupriavidus pinatubonensis [Quentmeier 2004, Kostanjevecki 2000, Van Driessche 1996, Chen 1994, Lue 2017, Xin 2020]
- flavocytochrome c sulfide dehydrogenase; Thiobacillus sp., Allochromatium vinosum, Cupriavidus necator, Cupriavidus pinatubonensis, Thioalkalivibrio paradoxus [Visser 1997, Chen 1994, Lue 2017, Xin 2020, Tikhonova 2021]
- flavocytochrome c-522; Allochromatium vinosum [Gray 1982]
- flavocytochrome c-sulfide dehydrogenase; Paracoccus pantotrophus, Ectothiorhodospira shaposhnikovii [Quentmeier 2004, Kostanjevecki 2000]
- flavocytochrome c: sulfide dehydrogenase; Allochromatium vinosum [Van Driessche 1996]
- FSDH; Thiobacillus sp. [Visser 1997]
- SoxF; Paracoccus pantotrophus [Quentmeier 2004]
- sulfide-cytochrome c reductase; Allochromatium vinosum [Fukumori 1979]
- sulfide-cytochrome c reductase (flavocytochrome c); Allochromatium vinosum, Chlorobaculum thiosulfatiphilum [Yamanaka 1994]
- sulfide:cytochrome c oxidoreductase; Allochromatium vinosum [Gray 1982]
- sulphide-cytochrome c reductase; Prosthecochloris vibrioformis f. thiosulfatophilum [Kusai 1973]

References:
[Visser 1997] Visser, J.; De Jong, G.; Robertson, L.; Kuenen, J. A novel membrane-bound flavocytochrome c sulfide dehydrogenase from the colourless sulfur bacterium Thiobacillus sp. W5 (1997), Arch. Microbiol., 167, 295-301.
[Quentmeier 2004] Quentmeier, A.; Hellwig, P.; Bardischewsky, F.; Wichmann, R.; Friedrich, C. Sulfide dehydrogenase activity of the monomeric flavoprotein SoxF of Paracoccus pantotrophus (2004), Biochemistry, 43, 14696-14703.
[Kusai 1973] Kusai, K.; Yamanaka, T. The oxidation mechanisms of thiosulphate and sulphide in Chlorobium thiosulphatophilum: roles of cytochrome c-551 and cytochrome c-553 (1973), Biochim. Biophys. Acta, 325, 304-314.
[Gray 1982] Gray, G.; Knaff, D. The role of a cytochrome c-552-cytochrome c complex in the oxidation of sulfide in Chromatium vinosum (1982), Biochim. Biophys. Acta, 680, 290-296.
[Kostanjevecki 2000] Kostanjevecki, V.; Brige, A.; Meyer, T.; Cusanovich, M.; Guisez, Y.; Van Beeumen, J. A membrane-bound flavocytochrome c-sulfide dehydrogenase from the purple phototrophic sulfur bacterium Ectothiorhodospira vacuolata (2000), J. Bacteriol., 182, 3097-3103.
[Fukumori 1979] Fukumori, Y.; Yamanaka, T. Flavocytochrome c of Chromatium vinosum. Some enzymatic properties and subunit structure (1979), J. Biochem., 85, 1405-1414.
[Yamanaka 1994] Yamanaka, T. Sulfide-cytochrome c reductase (flavocytochrome c) (1994), Methods Enzymol., 243, 463-472.
[Van Driessche 1996] Van Driessche, G.; Koh, M.; Chen, Z.; Mathews, F.; Meyer, T.; Bartsch, R.; Cusanovich, M.; Van Beeumen, J. Covalent structure of the flavoprotein subunit of the flavocytochrome c: sulfide dehydrogenase from the purple phototrophic bacterium Chromatium vinosum (1996), Protein Sci., 5, 1753-1764.
[Chen 1994] Chen, Z.; Koh, M.; Van Driessche, G.; Van Beeumen, J.; Bartsch, R.; Meyer, T.; Cusanovich, M.; Mathews, F. The structure of flavocytochrome c sulfide dehydrogenase from a purple phototrophic bacterium (1994), Science, 266, 430-432.
[Lue 2017] Lue, C.; Xia, Y.; Liu, D.; Zhao, R.; Gao, R.; Liu, H.; Xun, L. Cupriavidus necator H16 uses flavocytochrome c sulfide dehydrogenase to oxidize self-produced and added sulfide (2017), Appl. Environ. Microbiol., 83, e01610-17 .
[Xin 2020] Xin, Y.; Gao, R.; Cui, F.; Lue, C.; Liu, H.; Liu, H.; Xia, Y.; Xun, L. The heterotrophic bacterium Cupriavidus pinatubonensis JMP134 oxidizes sulfide to sulfate with thiosulfate as a key intermediate (2020), Appl. Environ. Microbiol., 86, e01835-20 .
[Tikhonova 2021] Tikhonova, T.V.; Lilina, A.V.; Osipov, E.M.; Shipkov, N.S.; Dergousova, N.I.; Kulikova, O.G.; Popov, V.O. Catalytic properties of flavocytochrome c sulfide dehydrogenase from haloalkaliphilic bacterium Thioalkalivibrio paradoxus (2021), Biochemistry (Moscow), 86, 361-369 .